Kinetic measurements of one enzymatic reaction
Homo sapiens: aldehyde dehydrogenase (NAD+) (EC 1.2.1.3), ALDH2 (P05091). Source: Inhibition of human mitochondrial aldehyde dehydrogenase by 4-hydroxynon-2-enal and 4-oxonon-2-enal (PMID 16411662).
  forward direction; recombinant; pH 7.4, 37 °C; Vmax 7.4e-07 ± 2.417e-08 mol s^-1 g^-1, Km(Glutathione-4-oxonon-2-enal) 1.83e-07 ± 3.26e-08 M, kcat 0.04033 ± 0.001338 s^-1, concentration(Glutathione-4-oxonon-2-enal) 0 to 0.0001 M, concentration(NAD+) 0.001 M

Reaction: NAD+ + H2O + Glutathione-4-oxonon-2-enal <-> NADH + H+ + Glutathione-4-oxonon-2-enoic acid (SABIO-RK)
MetaNetX Reaction: MNXR131172